RHEA:19929: cellulose synthase (UDP-forming)

Enzyme classification: EC 2.4.1.12, cellulose synthase (UDP-forming)
Equation: [(1->4)-beta-D-glucosyl](n) + UDP-alpha-D-glucose = [(1->4)-beta-D-glucosyl](n+1) + UDP + H(+)
Participants:
- [(1->4)-beta-D-glucosyl](n): POLYMER:10033; formula H2O(C6H10O5)n, charge (0)(0)n; polymer of CHEBI:18246
- UDP-alpha-D-glucose [UDP-α-D-glucose(2−)]: CHEBI:58885; formula C15H22N2O17P2, charge -2; SMILES O=c1ccn([C@@H]2O[C@H](COP(=O)([O-])OP(=O)([O-])O[C@H]3O[C@H](CO)[C@@H](O)[C@H](O)[C@H]3O)[C@@H](O)[C@H]2O)c(=O)[nH]1
- [(1->4)-beta-D-glucosyl](n+1): POLYMER:10034; formula H2O(C6H10O5)n+1, charge (0)(0)n+1; polymer of CHEBI:18246
- UDP [UDP(3−)]: CHEBI:58223; formula C9H11N2O12P2, charge -3; SMILES O=c1ccn([C@@H]2O[C@H](COP(=O)([O-])OP(=O)([O-])[O-])[C@@H](O)[C@H]2O)c(=O)[nH]1
- H(+) [hydron]: CHEBI:15378; formula H, charge 1; SMILES [H+]
Status: approved, chemically balanced.
Gene Ontology function: GO:0016760 cellulose synthase (UDP-forming) activity
Cross-references: EcoCyc CELLULOSE-SYNTHASE-UDP-FORMING-RXN; MetaCyc CELLULOSE-SYNTHASE-UDP-FORMING-RXN; KEGG R02889
Comment: cellulose is a linear polymer of glucose molecules, [(1→4)-β-D-glucosyl](n).
General form of 1 reaction(s):
- 5-methylorsellinate + NADPH + ATP + H(+) = 2,4-dihydroxy 5,6-dimethylbenzaldehyde + AMP + diphosphate + NADP(+) (RHEA:63060)

Enzymes curated in Swiss-Prot (40 proteins, 13 organisms):
- Dictyostelium discoideum (Social amoeba): dcsA, Cellulose synthase catalytic subunit A [UDP-forming] (Q9U720; physiological direction left-to-right; experimental; PMID:10681463)
- Arabidopsis thaliana (Mouse-ear cress): CESA1, Cellulose synthase A catalytic subunit 1 [UDP-forming] (O48946; curator inference; PMID:11901167, PMID:12481071); CESA2, Cellulose synthase A catalytic subunit 2 [UDP-forming] (O48947; curator inference); CESA4, Cellulose synthase A catalytic subunit 4 [UDP-forming] (Q84JA6; curator inference); CESA5, Cellulose synthase A catalytic subunit 5 [UDP-forming] (Q8L778; curator inference); CESA8, Cellulose synthase A catalytic subunit 8 [UDP-forming] (Q8LPK5; curator inference); CESA3, Cellulose synthase A catalytic subunit 3 [UDP-forming] (Q941L0; curator inference; PMID:12713541); CESA6, Cellulose synthase A catalytic subunit 6 [UDP-forming] (Q94JQ6; curator inference; PMID:11148287); CESA9, Probable cellulose synthase A catalytic subunit 9 [UDP-forming] (Q9SJ22; curator inference); CESA10, Probable cellulose synthase A catalytic subunit 10 [UDP-forming] (Q9SKJ5; curator inference); CESA7, Cellulose synthase A catalytic subunit 7 [UDP-forming] (Q9SWW6; curator inference)
- Escherichia coli (strain K12): bcsA, Cellulose synthase catalytic subunit [UDP-forming] (P37653)
- Escherichia coli O157:H7: bcsA, Cellulose synthase catalytic subunit [UDP-forming] (Q8X5L7)
- Komagataeibacter sucrofermentans (strain ATCC 700178 / DSM 15973 / CECT 7291 / JCM 9730 / LMG 18788 / BPR 2001) (Acetobacter xylinus subsp. sucrofermentans): bcsA, Cellulose synthase catalytic subunit [UDP-forming] (O82859)
- Komagataeibacter xylinus (Gluconacetobacter xylinus): acsAB, Cellulose synthase 1 (P0CW87); bcsA, Cellulose synthase catalytic subunit [UDP-forming] (P19449); bcsABII-A, Putative cellulose synthase 2 (Q9RBJ2); bcsAI, Cellulose synthase 1 catalytic subunit [UDP-forming] (Q9WX61); bcsABII-B, Putative cellulose synthase 3 (Q9WX75)
- Novacetimonas hansenii (Komagataeibacter hansenii): acsAII, Cellulose synthase 2 (Q59167); acsAB, Cellulose synthase 1 (Q76KJ8)
- Oryza sativa subsp. indica (Rice): CESA4, Cellulose synthase A catalytic subunit 4 [UDP-forming] (A2WV32; curator inference); CESA2, Probable cellulose synthase A catalytic subunit 2 [UDP-forming] (A2XN66; curator inference); CESA5, Probable cellulose synthase A catalytic subunit 5 [UDP-forming] (A2XNT2; curator inference); CESA1, Probable cellulose synthase A catalytic subunit 1 [UDP-forming] (A2Y0X2; curator inference); CESA9, Cellulose synthase A catalytic subunit 9 [UDP-forming] (A2Z1C8; curator inference)
- Oryza sativa subsp. japonica (Rice): CESA4, Cellulose synthase A catalytic subunit 4 [UDP-forming] (Q5JN63; curator inference); CESA9, Cellulose synthase A catalytic subunit 9 [UDP-forming] (Q69P51; curator inference); CESA3, Probable cellulose synthase A catalytic subunit 3 [UDP-forming] (Q69V23; curator inference); CESA11, Putative cellulose synthase A catalytic subunit 11 [UDP-forming] (Q69XK5; curator inference); CESA1, Probable cellulose synthase A catalytic subunit 1 [UDP-forming] (Q6AT26; curator inference); CESA6, Probable cellulose synthase A catalytic subunit 6 [UDP-forming] (Q6YVM4; curator inference); CESA2, Probable cellulose synthase A catalytic subunit 2 [UDP-forming] (Q84M43; curator inference); CESA8, Probable cellulose synthase A catalytic subunit 8 [UDP-forming] (Q84ZN6; curator inference); CESA5, Probable cellulose synthase A catalytic subunit 5 [UDP-forming] (Q851L8; curator inference); CESA7, Cellulose synthase A catalytic subunit 7 [UDP-forming] (Q9AV71; curator inference)
- Pseudomonas fluorescens (strain SBW25): bcsA, Cellulose synthase catalytic subunit [UDP-forming] (P58931)
- Salmonella typhi: bcsA, Cellulose synthase catalytic subunit [UDP-forming] (Q8Z291)
- Salmonella typhimurium (strain LT2 / SGSC1412 / ATCC 700720): bcsA, Cellulose synthase catalytic subunit [UDP-forming] (Q93IN2)
- Xanthomonas citri pv. citri (strain 306): bcsA, Cellulose synthase catalytic subunit [UDP-forming] (P58932)

Literature: PMID:23222542, PMID:24704788, PMID:24127606, PMID:13549448
